Pathway figure: Ca2+-mediated inhibition of membrane localization of PIP-binding proteins
Paper: Phosphoinositides and intracellular calcium signaling: novel insights into phosphoinositides and calcium coupling as negative regulators of cellular signaling. Byung-Chul Oh. Exp Mol Med. 2023 Aug;55(8):1702-1712. PMC10474053, F6
Possible Homo sapiens genes, matched automatically to the figure's text: MCU, PLN, GSK3B, TSC1, TSC2

Caption: Under pathological conditions such as obesity and hyperlipidemia, metabolic stress can increase the expression of Ca2+ channel proteins such as ORAI and IP3R, thereby increasing the intracellular degree of Ca2+ overload. At the same time, the expression and activity of SERCAs and PMCAs may decrease, causing depletion of Ca2+ stores in the ER and increased intracellular and mitochondrial Ca2+ overload. In addition, dysregulation of intracellular Ca2+ homeostasis results in ER stress, activation of the UPR, increased ROS production, and oxidative stress, all of which may further impair the function of ATP-driven Ca2+ pumps such as SERCAs and PMCAs. The resulting ER and mitochondrial dysfunction can trigger a vicious cycle of intracellular Ca2+ overload and contribute to the development of insulin resistance and other metabolic disorders. In addition to affecting several Ca2+-dependent cellular pathways, such as the CaMK and CaN pathways, increased intracellular Ca2+ levels cause Ca2+ to bind PIPs and thus form Ca2+-PIPs, which disrupt the electrostatic interactions between PIPs and PH domains or C2C domains in proteins, inhibiting the membrane localization of PH domain- or C2C domain-carrying proteins, and disrupting PIP signaling. Thus, Ca2+-PIP mediates the inhibition of the membrane localization of PH domain- or C2C domain-carrying signaling proteins, which leads to modulated signaling pathway activation in response to changes in the intracellular Ca2+ level.
